Organism: Homo sapiens
Source: CORUM
Cell line: HeLa cells
Purification: coimmunoprecipitation
Reference: PMID 27413011

Subunits (3):
- PREB (prolactin regulatory element binding): Guanine nucleotide-exchange factor SEC12
- MIA2 (MIA SH3 domain ER export factor 2): Melanoma inhibitory activity protein 2
- MIA3 (MIA SH3 domain ER export factor 3): Transport and Golgi organization protein 1 homolog

Complex: MIA2-MIA3-PREB complex
TANGO1 (L) is an integral membrane protein that binds to collagen and the coatomer of vesicles and is necessary for collagen secretion from the ER. The short isoform of TANGO1 (TANGO1S), lacking the collagen-binding domain, was found that it was independently required for collagen export from the ER. Each of the TANGO1 isoforms forms a stable protein complex with factors involved in collagen secretion: TANGO1L/cTAGE5/Sec12 (900 kDa) and TANGO1S/cTAGE5/Sec12 (700 kDa). TANGO1S and TANGO1L seemed to be interchangeable in exporting collagen from the ER. It was suggested that mammalian ER exit sites possess two different-sized membrane-bound macromolecular complexes that specifically function in large-cargo export from the ER (PMID:27413011). O15320 was replaced by UniProtKB. New ID is Q96PC5.TANGO1L is a splice variant of MIA3 (Q5JRA6-1).
Synonyms: TANGO1L-cTAGE5-SEC12 complex
Functions: endoplasmic reticulum to Golgi vesicle-mediated transport; vesicle-mediated transport
